trans-dec-3-enoyl-CoA (Homo sapiens): relations recorded in Recon X
Pathway Commons derived these pairs by rule from the database's reactions. Any PMIDs belong to those reactions, and may not test the pair.

trans-dec-3-enoyl-CoA is produced from trans-dec-2-enoyl-CoA(4-) [PMID 7775433, 11356164].
trans-dec-3-enoyl-CoA is used to produce trans-dec-2-enoyl-CoA(4-) [PMID 7775433, 11356164].